A human gene variant entry

Variations:
  mutations; OmimVar: 606759

Networks:
  TRH-TSH-TH signaling (nt06322)

Diseases:
  Thyroid dyshormonogenesis (H00251)

The variant described above: DUOX2 mutation
KEGG variant 50506v1, Homo sapiens
Type: Loss of function
Gene: DUOX2  dual oxidase 2

References:
  Srichomkwun P et al. DUOX2 Gene Mutation Manifesting as Resistance to Thyrotropin Phenotype. Thyroid 27:129-131 (2017) doi:10.1089/thy.2016.0469
  Maruo Y et al. Transient congenital hypothyroidism caused by biallelic mutations of the dual oxidase 2 gene in Japanese patients detected by a neonatal screening program. J Clin Endocrinol Metab 93:4261-7 (2008) doi:10.1210/jc.2008-0856
  Moreno JC et al. Inactivating mutations in the gene for thyroid oxidase 2 (THOX2) and congenital hypothyroidism. N Engl J Med 347:95-102 (2002) doi:10.1056/NEJMoa012752
  Peters C et al. DIAGNOSIS OF ENDOCRINE DISEASE: Congenital hypothyroidism: update and perspectives Eur J Endocrinol 179:R297-R317 (2018) doi:10.1530/EJE-18-0383
  Vono-Toniolo J and Kopp P. Thyroglobulin gene mutations and other genetic defects associated with congenital hypothyroidism. Arq Bras Endocrinol Metabol 48:70-82 (2004) doi:10.1590/S0004-27302004000100009
  Targovnik HM et al. Iodide handling disorders (NIS, TPO, TG, IYD). Best Pract Res Clin Endocrinol Metab 31:195-212 (2017) doi:10.1016/j.beem.2017.03.006
